lead acetate (part 1 of 8)
Rattus norvegicus, Comparative Toxicogenomics Database, MeSH C008261

Lead acetate results in increased expression of mRNA:
- Aadat, Abcg2, Acer2, Adam1a, Adam32, Adamts20, Adamts4, Adgrf2, Adgrg6, Aebp1, Akr1c19, Akr7a3, Alas2, Alb, Aspdh, B3gnt4, Bex4, Bloc1s2, Btnl4, Btnl7, Cables1, Capsl, Cav1, Ccr2, Cd163, Cd3e, Cd48, Cdkl4, Cdkn1a, Cdkn3, Ceacam4, Cenpk, Cep162, Cfap70, Chchd5, Clec3a, Col1a1, Commd6, Crispld1, Ctnna3, Cybb, Cyp1b1, Cyp2r1, Cyp3a9, Ddr2, Dio2, Drc8, Elovl1, Enpp6, Epha8, Eri2, Etfbkmt, Eya4, Fah, Fam114a1l1, Sack1d, Fkbp5, Fn1, Gc, Gcnt4, Gjb6, Gjc2, Gjc3, Gldn, Gpatch4, Gpd1, Gpr183, Hbb-b1, Hif3a, Ifit1, Ifitm2, Ino80e, Klk6, Kng1, L3mbtl1, Lacc1, Lfng, Lims2, Lrrc43, Ly49si2, Lyrm1, Lyve1, Mamdc2, Mc4r, Mertk, Mrc1, Mt2, Mup4, Mustn1, Ndufb4l3, Net1, Nkx6-2, Nmur2, Npm1, Npsr1, Ntmt2, Nupr1, Nxpe1, Nxpe4, Obp3, Olr385, Omd, Or5w19, P2rx7, Pbld1, Pcdhgb6, Pdk4, Pgd, Pigk, Plk4, Pln, Pnlip, Polq, Prr5, Prss12, Pyroxd2, Rab7b, Ret, Retreg1, Retsat, RGD1560775, Rgs22, Rnasel, Rpa3, Rpe65, Rpgr, Rpl10l, Rps25l2, RT1-Da, RT1-M1-2, Sbk1, Scn7a, Scrn3, Senp6, Sgk1, Siglecf, Slc13a3, Slc19a3, Slc2a10, Slc4a1, Slco2a1, Slitrk6, Sucnr1, Sult1a1, Tagln, Tbx18, Tex15, Tfcp2l1, Tgfbr3, Tktl1 (PMID 22641619)
- Tmem144, Tmem63a, Tnfrsf11a, Tsc22d3, Ugt8, Uros, Vamp5, Zup1 (PMID 22641619)
- Aars1, Abce1, Adcy8, ADIRF, Anxa5, Asl, Asns, Atf6, Atp6v1b2, Bcat1, Calml3, Cars1, Cenpe, Ckm, Clcn3, Clcn7, Col4a3, Col6a1, Col7a1, Ctsa, Dao, Dars1, Dbn1, Ddah1, Dgka, Disc1, EIF3CL, Epha2, Eprs1, Evl, Flt4, Frk, Ftl1, Gaa, Gk, Gosr2, Got2, Grk5, Gsto1, Hdc, Hlcs, Hspa9, Hspe1, Iars1, Ifrd1, Larp1, Lrrc23, Mag, Mars1, Mgst1, Mthfd2, Nars1, Npr1, Npy1r, Pla2g1b, Pla2g2a, Ppef1, Ppp3r1, Ptprn, Rac1, Sat1, Shmt2, Slc1a3, Slc25a16, Slc6a8, Slc6a9, Sord, Sri, Stx1a, Tars1, Uqcrq, Vegfa, Wars1, Wnt7a, Xpot, Yars1 (PMID 11578147)
- Apex1, Bdnf, Calb1, Ccnd1, Cdkn2b, Chek1, Chrna7, Chrnb2, Gfap, Gria3, Gsta5, Il18, Mapk1, Mt1a, Nqo1, Ntrk2, Prdx1, Tubb3 (PMID 33862172)
- Ager, Apaf1, Mapk14, Mapk15, Mapk8, Nfkb1, Nlrp3, Ptgs2 (PMID 37471654)
- Crabp1, Fabp4, Hrh4, Pmepa1, Trhde (PMID 29571894)
- Abca1, Nr1h3, Srebf2 (PMID 29908845)
- Adora1, Aif1, P2rx4 (PMID 26478469)
- Atp1b2, Dnmt1, Grin3b (PMID 22160880)
- Cxcl10, Lcn2, Steap4 (PMID 36539177)
- Il1b, Nos2, Tnf (PMID 32116774)
- Abcc1, Nfe2l2 (PMID 23274417)
- Casp3, Casp9 (PMID 23906897)
- Eif2ak3, Ern1 (PMID 38530053)
- Gstm1, Gstp1 (PMID 9750042)
- Slc2a1, Slc2a3 (PMID 30980912)
- Trpc1, Trpc4 (PMID 22674931)
- Ahr (PMID 17576166)
- App (PMID 21117136)
- Atp7a (PMID 25579025)
- Bax (PMID 24960054)
- Cat (PMID 22197700)
- Cycs (PMID 33856607)
- Dlg4 (PMID 27984133)
- Drd2 (PMID 23702354)
- Grin2a (PMID 15973774)
- Hmgb1 (PMID 29447957)
- Hmox1 (PMID 12774885)
- Hspa5 (PMID 17915553)
- Mt1a (PMID 25601058)
- Mt3 (PMID 29452138)
- Nfkb2 (PMID 34051273)
- Parp1 (PMID 28283887)
- Phkb (PMID 28916327)
- Pou2f2 (PMID 17093203)
- Rela (PMID 37866543)
- Rest (PMID 29505838)
- Slc11a2 (PMID 23219683)
- Slc1a1 (PMID 15985313)
- Slc31a1 (PMID 24316150)
- Txnrd1 (PMID 24345272)

Lead acetate results in decreased expression of mRNA:
- A2m, Acsm5, Adamts1, Adpgk, Aipl1, Alox15, Aph1b, Apobec1, Arc, Arpin, Asb14, Aspn, Baiap2l1, Bccip, Best3, Bhmt, Bmp2, Bmp3, Bsx, Btg2, Cacna1f, Cacna2d4, Calca, Camk2d, Cd93, Cdc42ep5, Cdh19, Cdh7, Ceacam1, Cfap77, Chrnb4, Cimip6, Clxn, Cngb3, Cplx4, Crabp1, Crb3, Crx, Ctsc, Cxcl17, Ddc, Dhrs3, Dpt, Dsp, Dusp1, Dusp12, Ebpl, Egr1, Egr2, Emcn, Esm1, Etfb, Fam81b, Fbln2, Fcrl2, Fermt1, Fhip1a, Flg2, Fos, Fyb2, Gabrq, Gabrr1, Galr1, Gch1, Glra2, Glra3, Gngt2, Gpr139, Gtf2a2, Guca1a, Guca1b, Gulp1, H3f3al3, Hacd4, Htr2c, Htr3a, Ifi44, Junb, Kcnj16, Kif19, Klf9, Lcn2, Ldah, Lhx4, Lig4, Lrit3, Lrrcc1, Ly6c, Mab21l1, Mageb1, Mak, Mdfic, Miox, Mlxip, Mmp14, Mospd1, Mrps33, Mug1, Mx2, Ncoa2, Neurod4, Npas4, Npr3, Nqo2, Nr4a1, Oas1a, Olr59, Or2q1, Or4a81, Or51l1, Otop3, Otx2, Papss2, Pgk1l1, Pibf1, Pla2g5, Pla2r1, Plagl1, Plod2, Plpp4, Plxna1, Pnpla1, Polr3k, Ppef2, Prokr2, Prph2, Rbp3, Rpl22l1, Rs1, Rspo3, RT1-S3, Rwdd4, Rxrg, Scand1, Scgb1c1, Sik1, Slc18a1, Slc23a4, Slc26a7, Slc2a5, Slc35f2, Slc39a12, Slc39a4, Slc39a8, Slc4a7, Slco1a5, Slfn5, Snrpf, Snx10, Sox18 (PMID 22641619)
- Sp100, Spata6, Spink4, Sprn, Stpg1, Tacr3, Tbcb, Tc2n, Tec, Tlr6, Tm4sf19, Tnfrsf11b, Tnik, Tnnt1, Trhr, Trnt1, Trpm1, Trpv4, Tulp1, Txnip, Usp18, Vgll3, Vom2r44, Vwc2l (PMID 22641619)
- Adipoq, Anxa1, Ass1, Atxn1, Cald1, CASP10, Cav1, Cdh11, Col11a1, Col13a1, Col15a1, Col16a1, Col18a1, Col19a1, Col1a1, Col2a1, Col4a1, Col4a4, Col4a5, Col4a6, Col5a2, Col8a1, Col9a1, Col9a3, Dgcr8, Ephb3, Farsa, Htr1b, Igfbp5, Itgbl1, Kpna2, Lum, Marcks, Nrep, Nsg1, Otc, Pals2, Pdyn, Psph, Qars1, Rars1, Slc12a2, Slc6a6, Tat, Thbs2, Tnc (PMID 11578147)
- Aif1, Apex1, Cdk1, Cdkn2c, Chrna7, Cntf, Ercc1, Gpx4, Gria2, Grin2d, Gsta5, Il1b, Keap1, Mt2, Pcna, Ptgs2, Pvalb, Rbfox3, Reln (PMID 33862172)
- Akt2, Insr, Irs1, Mtor, Pik3r1 (PMID 30980912)
- Camk2a, Fgf2, Ntf3, Ppp1r9b, Rims1 (PMID 22160880)
- Aifm1, Bax, Bcl2, Casp3 (PMID 23146751)
- Snap25, Stx1a, Stx1b, Vamp1 (PMID 27984133)
- Cat, Gsr, Il10 (PMID 32116774)
- Cgref1, Dync1li1, Golph3 (PMID 29571894)
- Enpp2, Mdk, Prlr (PMID 21864555)
- Grin1, Grin2a, Grin2b (PMID 20381573)
- Bdnf, Nfe2l2 (PMID 30523571)
- Birc5, Rbbp4 (PMID 37866543)
- Cd14, S100a10 (PMID 36539177)
- Gpx1, Sod1 (PMID 15014207)
- Gucy1a1, Gucy1b1 (PMID 11729227)
- Gys1, Pygb (PMID 28916327)
- Hmgcr, Ldlr (PMID 29908845)
- Slc11a2, Slc40a1 (PMID 23219683)
- Atp7a (PMID 24316150)
- Cyp19a1 (PMID 31054310)
- Dnmt1 (PMID 21117136)
- Foxo1 (PMID 38530053)
- Hmox1 (PMID 32208856)
- Mt3 (PMID 33856607)
- Nqo1 (PMID 37471654)
- Pou4f1 (PMID 16384672)
- Slc1a2 (PMID 15985313)
- Sod2 (PMID 22197700)
- Star (PMID 26558472)
- Sv2c (PMID 29505838)
- Vdac1 (PMID 19822599)

Lead acetate results in decreased expression of protein:
- Chuk, Nfkb1, Prkca, Prkcb, Prkce, Prkcg, Prkci (PMID 16547843)
- Cyp11a1, Dld, Prkaca, Star (PMID 25981801)
- Dlg4, Ntrk2, Slc18a3, Snap25 (PMID 27492863)
- Akt1, Lhb, Mtor (PMID 36807407)
- Bdnf, Slc32a1, Vamp2 (PMID 20375082)
- Bglap, Calca, Tnfrsf11b (PMID 23376407)
- Cat, Cp, Sod1 (PMID 22534743)
- Cth, Hmox1, Nos3 (PMID 30980911)
- Dnmt1, Dnmt3a, Mecp2 (PMID 23246732)
- Gpx1, Gsr, Sod2 (PMID 22197700)
- Grin1, Grin2a, Grin2b (PMID 20381573)
- Gys1, Pygb, Pygm (PMID 28916327)
- Anxa1, Marcks (PMID 11578147)
- Bax, Bcl2 (PMID 23146751)
- Birc5, Rbbp4 (PMID 37866543)
- Egfr, Met (PMID 17298174)
- Gsta1, Gstm2 (PMID 9750042)
- Hmgcr, Ldlr (PMID 29908845)
- Slc11a2, Slc40a1 (PMID 23219683)
- Syn1, Syp (PMID 17047031)
- Alad (PMID 24345272)
- Alpl (PMID 21712424)
- Atp7a (PMID 24316150)
- Gfap (PMID 20829427)
- Gja1 (PMID 26926986)
- Gucy1b1 (PMID 11729227)
- Il10 (PMID 32116774)
- Il4 (PMID 34051273)
- Mbp (PMID 23680456)
- Mt3 (PMID 33856607)
- Nfe2l2 (PMID 26797587)
- Pou4f1 (PMID 16384672)
- Sqstm1 (PMID 32879255)
- Sv2c (PMID 29505838)
- Syt1 (PMID 27984133)
- Tshb (PMID 21871911)
- Vdac1 (PMID 19822599)
- Wnt7a (PMID 24999626)

Lead acetate affects the expression of mRNA:
- A2m, Ace, Acsm3, Ca14, Cdr2, Cfap126, Cldn1, Cldn19, Clic6, Clxn, Ephx2, Fgf1, Folr1, Glycam1, Gsta4, Gstt3, HSP40, Hspb1, Htr2c, Igf2, Igfbpl1, Kl, Lama3, Ldha, Mfrp, Mmp2, Otx2, Pbxip1, Pla2g5, Pon1, Rgs18, Rgs22, Rtn4, Sfrp1, Slc4a5, Slc5a5, Slc6a2, Slco1a5, Sod3, Spa17, Steap1, Stra6, Trpv4, Vwa3b, Yap1, Zmynd10 (PMID 21864555)
- Ahsp, Ca13, Ccn1, Cdh3, Cltrn, Cnmd, F5, Hbb-b1, Hid1, Jhy, Mis18a, Nmbr, Prps1, Rgs13, Rsph4a, RT1-CE16, Slc5a7, Sulf1 (PMID 22641619)
- Grm4, Grm5, Mecp2, Zfp111 (PMID 22160880)
- Grin2a, Grm1 (PMID 22362014)
- Bcl2 (PMID 18618274)
- Gpx4 (PMID 15014207)
- Hspa5 (PMID 15111246)
- Slc1a3 (PMID 15985313)
- Vamp2 (PMID 27984133)

Lead acetate results in increased expression of protein:
- Abca1, Bace1, Nr1h3, Srebf2 (PMID 29908845)
- Atf4, Becn1, Ddit3, Snca (PMID 22811615)
- Gsta1, Gsta2, Gsta3, Gstm2 (PMID 9750042)
- Adora1, Gja1, P2rx7 (PMID 20932874)
- Gsta4, Gstm1, Gstp1 (PMID 7878682)
- Il1b, Il6, Tnf (PMID 22728154)
- Nos1, Nos2, Nos3 (PMID 11454931)
- Alb, Tf (PMID 21549428)
- Anxa5, Stx1a (PMID 11578147)
- Bax, Bcl2 (PMID 17959157)
- Dnmt1, Dnmt3a (PMID 23246732)
- Gfap, S100b (PMID 17047031)
- Slc2a1, Slc2a3 (PMID 30980912)
- Trpc1, Trpc4 (PMID 22674931)
- Abcc1 (PMID 23274417)
- Ahr (PMID 17576166)
- Aif1 (PMID 38281554)
- App (PMID 21117136)
- Casp3 (PMID 19026729)
- Drd2 (PMID 23702354)
- Fos (PMID 15111640)
- Foxp3 (PMID 23058909)
- Hmgb1 (PMID 29447957)
- Hmox1 (PMID 26542248)
- Hspa5 (PMID 10702365)
- Mpo (PMID 32879255)
- Mt3 (PMID 29452138)
- P2rx4 (PMID 26478469)
- Phkb (PMID 28916327)
- Pou2f2 (PMID 17093203)
- Pparg (PMID 28283887)
- Ppp5c (PMID 23134599)
- Ptgs2 (PMID 16395254)
- Rela (PMID 37866543)
- Rest (PMID 29505838)
- Selenop (PMID 25975991)
- Slc11a2 (PMID 23219683)
- Slc1a1 (PMID 15985313)
- Slc30a2 (PMID 24311739)
- Slc31a1 (PMID 24316150)
- Syp (PMID 27984133)
- Tgfb1 (PMID 36807407)
- Tnfsf11 (PMID 23376407)
- Txnrd1 (PMID 24345272)

Lead acetate results in increased methylation of gene:
- Adam2, Akap8, Apoe, Bmp10, Cd3e, Cdk1, Ceacam1, Cebpa, Cebpe, Dnmt3l, Dync1li1, Egr2, Fkbp5, Fmr1, Folh1, Gadd45g, Galnt9, Golph3, Grk1, Igf1, Klf6, Klhl1, Lif, Lin28a, Mettl17, Ntng1, Pcdha1, Pcdhb20, Phf10, Pkp1, Ppp1ca, Prkg1, Rbpj, Rdh13, Setd7, Slc18a1, Slc2a3, Slc6a5, Smad3, Smad5, Smarcad1, Smyd5, Snap29, Suv39h1, Syt2, Tceanc, Tef, Tet1, Tfap2d, Usp31 (PMID 29571894)

Lead acetate affects the expression of protein:
- Agtpbp1, App, Aspa, Atg13, Cadm1, Carhsp1, Cdh13, Cldn11, Col1a1, Cpne7, Crip2, Elp6, Fbxo6, Grn, Gstz1, Gtf2f1, Ilk, Krt18, Krt6a, Prrt1, Robo2, Rpl17, Rpl7a, Sart1, Smc3, Stk32c, Tnc, Tspan2, Ttr, Ube2k, Vim, Vps33a (PMID 36539177)
- Aifm1, Bad, Bid (PMID 18618274)
- Dlg4 (PMID 27984133)

Lead acetate results in increased phosphorylation of protein:
- Eif2ak3, Eif2s1, Ern1, Mapk8, Mapk9 (PMID 25088297)
- Akt1, Prkca (PMID 26797587)
- Mapk1, Mapk3 (PMID 22728154)
- Cbl (PMID 17298174)
- Ctnnb1 (PMID 24999626)
- Gsk3b (PMID 27012722)
- Mapt (PMID 22811615)
- Src (PMID 26926986)

Lead acetate results in decreased methylation of gene:
- Alx3, B3galt6, Bbx, Crabp1, Eea1, Gsk3a, Hrh4, Kif3b, Pde5a, Ppp1cb, Rap2a, Tktl1, Yy1 (PMID 29571894)

Lead acetate results in decreased activity of protein:
- Cat, Sod1, Sod2 (PMID 23906897)
- Aprt, Hprt1 (PMID 19428946)
- G6pd, Pgd (PMID 25228019)
- Ache (PMID 30703413)
- Alad (PMID 1032310)
- Amy1 (PMID 16510233)
- Gsr (PMID 28817314)

Lead acetate results in increased activity of protein:
- Ache, Bche, Gsr (PMID 25322819)
- Casp3 (PMID 32116774)
- Cat (PMID 19347332)
- Fyn (PMID 17298174)
- Hmbs (PMID 10416826)
- Ngf (PMID 11233754)
- Pou2f2 (PMID 17093203)

Lead acetate affects the methylation of gene:
- Ceacam3, Cgref1, Fabp4, Pmepa1, Tctn2, Trhde (PMID 29571894)

Lead acetate results in decreased phosphorylation of protein:
- Mapk1, Mapk3 (PMID 25981801)
- Mtor, Rps6kb1 (PMID 22811615)
- Creb1 (PMID 12480136)
- Syn1 (PMID 30121340)

Lead acetate affects the localization of protein:
- Gstm1, Gstp1 (PMID 9750042)
- Hspa5 (PMID 21815057)
- Nfe2l2 (PMID 32116774)
- Rela (PMID 22728154)
- Vamp2 (PMID 22265330)

Lead acetate affects the expression of:
- Mapk1, Mapk3, Mapk10, Mapk11, Mapk14, Mapk8 (PMID 24293362)

Lead acetate results in increased secretion of protein:
- Cx3cl1, Il1b, Il6, Tnf (PMID 17047031)
- Crp (PMID 21378372)

Lead acetate results in decreased secretion of protein:
- Bdnf (PMID 20375082)
- Fshb (PMID 34051273)
- Il6 (PMID 21815057)
- Tshb (PMID 34553816)

Lead acetate results in increased cleavage of protein:
- Becn1 (PMID 22811615)
- Casp3 (PMID 26797587)
- Cdk5 (PMID 27012722)
- Parp1 (PMID 28283887)

Lead acetate affects the activity of protein:
- Cat (PMID 30251767)
- Gsr (PMID 19263481)
- Plat (PMID 2143947)

Lead acetate results in decreased methylation of promoter:
- App (PMID 21117136)

Lead acetate results in increased expression of protein alternative form:
- App (PMID 29908845)

Lead acetate results in increased expression of protein modified form:
- App (PMID 21117136)

Lead acetate binds to protein:
- Hspa5 (PMID 10702365)

Lead acetate affects the activity of protein modified form:
- Plg (PMID 2143947)

Interactions in context:
- Biological Factors inhibits the reaction [lead acetate results in decreased activity of ACHE protein] (PMID 30703413)
- Curcumin inhibits the reaction [lead acetate results in decreased activity of ACHE protein] (PMID 25496357)
- ferulic acid inhibits the reaction [lead acetate results in increased activity of ACHE protein] (PMID 25322819)
- [lead acetate results in increased abundance of Lead] which results in decreased activity of ACHE protein (PMID 35398025)
- [lead acetate results in increased abundance of Lead] which results in increased activity of ACHE protein (PMID 35307918)
- Plant Preparations inhibits the reaction [lead acetate results in decreased activity of ACHE protein] (PMID 30703413)
- tannic acid inhibits the reaction [lead acetate results in decreased activity of ACHE protein] (PMID 25496357)
- [lead acetate results in increased abundance of Lead] which results in increased expression of ACSL4 mRNA (PMID 39276841)
- CAT inhibits the reaction [[sodium arsenite co-treated with Cadmium Chloride co-treated with lead acetate] results in increased expression of ACTA2 mRNA] (PMID 39722890)
- GCLC inhibits the reaction [[sodium arsenite co-treated with Cadmium Chloride co-treated with lead acetate] results in increased expression of ACTA2 mRNA] (PMID 39722890)
- [sodium arsenite co-treated with Cadmium Chloride co-treated with lead acetate] results in increased expression of ACTA2 protein (PMID 39722890)
- [lead acetate co-treated with Morphine] results in increased expression of ADORA1 mRNA (PMID 26478469)
- [lead acetate co-treated with Morphine] results in increased expression of ADORA1 protein (PMID 26478469)
- [lead acetate results in increased expression of ADORA1 protein] which results in increased abundance of Adenosine (PMID 20932874)
- sinapinic acid inhibits the reaction [lead acetate results in increased expression of AGER mRNA] (PMID 37471654)
- [lead acetate co-treated with Morphine] results in increased expression of AIF1 mRNA (PMID 26478469)
- [lead acetate results in increased abundance of Lead] which results in decreased expression of AIFM2 mRNA (PMID 39276841)
- [lead acetate results in increased abundance of Lead] which results in decreased expression of AKR1C1 mRNA (PMID 39276841)
- [lead acetate results in increased abundance of Lead] which results in increased expression of AKR1C2 mRNA (PMID 39276841)
- Genistein inhibits the reaction [lead acetate results in increased phosphorylation of AKT1 protein] (PMID 26797587)
- [lead acetate results in increased abundance of Lead] which results in decreased expression of AKT1 mRNA (PMID 36652739)
- [lead acetate results in increased abundance of Lead] which results in decreased expression of AKT1 protein (PMID 36652739)
- naringenin inhibits the reaction [lead acetate results in decreased expression of AKT1 protein] (PMID 36807407)
- sinapinic acid inhibits the reaction [lead acetate results in decreased expression of AKT2 mRNA] (PMID 38530053)
- Ditiocarb inhibits the reaction [lead acetate results in decreased activity of ALAD protein] (PMID 2177232)
- ferulic acid inhibits the reaction [lead acetate results in decreased activity of ALAD protein] (PMID 25322819)
- indium trichloride promotes the reaction [lead acetate results in decreased activity of ALAD protein] (PMID 7084431)
- lead acetate promotes the reaction [indium trichloride results in decreased activity of ALAD protein] (PMID 7084431)
- Vitamin E inhibits the reaction [lead acetate results in decreased activity of ALAD protein] (PMID 2604901)
- [sodium arsenite co-treated with Cadmium Chloride co-treated with lead acetate co-treated with Mercuric Chloride co-treated with chromium trioxide co-treated with nickel chloride co-treated with manganese chloride co-treated with ferric chloride] results in decreased expression of ALB protein (PMID 17657459)
- Cyanamide affects the reaction [[lead acetate results in increased abundance of Lead] affects the reaction [Ethanol affects the expression of ALDH2 protein]] (PMID 31550440)
- Cyanamide affects the reaction [[lead acetate results in increased abundance of Lead] which affects the expression of ALDH2 protein] (PMID 31550440)
- [lead acetate results in increased abundance of Lead] affects the reaction [Ethanol affects the expression of ALDH2 protein] (PMID 31550440)
- [lead acetate results in increased abundance of Lead] which affects the expression of ALDH2 protein (PMID 31550440)
- [lead acetate results in increased abundance of Lead] which results in increased expression of ALOX15 mRNA (PMID 39276841)
- [lead acetate results in increased abundance of Lead] which results in increased expression of ALOX5 mRNA (PMID 39276841)
- sinapinic acid inhibits the reaction [lead acetate results in increased expression of APAF1 mRNA] (PMID 37471654, 38530053)
- Proanthocyanidins inhibits the reaction [lead acetate results in increased expression of APP protein modified form] (PMID 25088297)
- asarone inhibits the reaction [[lead acetate results in increased abundance of Lead] which results in decreased expression of ARC mRNA] (PMID 27936013)
- asarone inhibits the reaction [[lead acetate results in increased abundance of Lead] which results in decreased expression of ARC protein] (PMID 27936013)
- [lead acetate results in increased abundance of Lead] which results in decreased expression of ARC mRNA (PMID 27936013, 39947421)
- [lead acetate results in increased abundance of Lead] which results in decreased expression of ARC protein (PMID 27936013, 39947421)
- sinapinic acid inhibits the reaction [lead acetate results in increased expression of ATF6 mRNA] (PMID 38530053)
- [lead acetate results in increased abundance of Lead] which results in increased expression of ATG5 mRNA (PMID 36652739)
- [lead acetate results in increased abundance of Lead] which results in increased expression of ATG5 protein (PMID 36652739)
- [lead acetate results in increased abundance of Lead] which results in increased expression of ATG7 mRNA (PMID 39276841)
- [lead acetate results in increased abundance of Lead] which results in increased expression of ATM mRNA (PMID 39276841)
- [lead acetate results in increased abundance of Lead] which results in increased expression of ATP6V1G2 mRNA (PMID 36642386)
- ATP7A protein modified form inhibits the reaction [lead acetate binds to HSPA5 protein] (PMID 10702365)
- [lead acetate results in increased abundance of Lead] which results in increased expression of BACH1 mRNA (PMID 39276841)
- 5,7,3',4'-tetramethylluteolin inhibits the reaction [lead acetate results in increased expression of BAX mRNA] (PMID 32208856)
- 5,7,3',4'-tetramethylluteolin inhibits the reaction [lead acetate results in increased expression of BAX protein] (PMID 32208856)
- Acetylcysteine affects the reaction [lead acetate results in increased expression of BAX protein] (PMID 26797587)
- Ascorbic Acid inhibits the reaction [lead acetate results in increased expression of BAX protein] (PMID 17959157)
- [Cadmium Chloride co-treated with lead acetate] results in increased expression of BAX protein (PMID 25031709)
- coenzyme Q10 inhibits the reaction [lead acetate results in increased expression of BAX mRNA] (PMID 32116774)
- coenzyme Q10 inhibits the reaction [lead acetate results in increased expression of BAX protein] (PMID 32116774)
- Genistein affects the reaction [lead acetate results in increased expression of BAX protein] (PMID 26797587)
- Hemin inhibits the reaction [lead acetate results in increased expression of BAX protein] (PMID 29797346)
- lead acetate promotes the reaction [Zinc Oxide results in increased expression of BAX mRNA] (PMID 34553816)
- [[lead acetate results in increased abundance of Lead] which co-treated with Carbenoxolone] results in increased expression of BAX protein (PMID 33242459)
- [lead acetate results in increased abundance of Lead] which results in increased expression of BAX protein (PMID 33242459, 36925031)
- Ro 31-8220 promotes the reaction [[lead acetate results in increased abundance of Lead] which results in increased expression of BAX protein] (PMID 36925031)
- sinapinic acid inhibits the reaction [lead acetate results in increased expression of BAX mRNA] (PMID 37471654, 38530053)
- [sodium arsenite co-treated with Cadmium Chloride co-treated with lead acetate] results in increased expression of BAX protein (PMID 26396915)
- Tetradecanoylphorbol Acetate inhibits the reaction [[lead acetate results in increased abundance of Lead] which results in increased expression of BAX protein] (PMID 36925031)
- Zinc Oxide promotes the reaction [lead acetate results in increased expression of BAX mRNA] (PMID 34553816)
- ferulic acid promotes the reaction [lead acetate results in increased activity of BCHE protein] (PMID 25322819)
- 5,7,3',4'-tetramethylluteolin inhibits the reaction [lead acetate results in decreased expression of BCL2 mRNA] (PMID 32208856)
- 5,7,3',4'-tetramethylluteolin inhibits the reaction [lead acetate results in decreased expression of BCL2 protein] (PMID 32208856)
- Ascorbic Acid promotes the reaction [lead acetate results in increased expression of BCL2 protein] (PMID 17959157)
- [Cadmium Chloride co-treated with lead acetate] results in decreased expression of BCL2 protein (PMID 25031709)
- coenzyme Q10 inhibits the reaction [lead acetate results in decreased expression of BCL2 mRNA] (PMID 32116774)
- coenzyme Q10 inhibits the reaction [lead acetate results in decreased expression of BCL2 protein] (PMID 32116774)
- Genistein inhibits the reaction [lead acetate results in decreased expression of BCL2 protein] (PMID 26797587)
- Hemin inhibits the reaction [lead acetate results in decreased expression of BCL2 protein] (PMID 29797346)
- lead acetate promotes the reaction [Zinc Oxide results in decreased expression of BCL2 mRNA] (PMID 34553816)
- [[lead acetate results in increased abundance of Lead] which co-treated with Carbenoxolone] results in decreased expression of BCL2 protein (PMID 33242459)
- [lead acetate results in increased abundance of Lead] which results in decreased expression of BCL2 protein (PMID 33242459, 36925031)
- Ro 31-8220 promotes the reaction [[lead acetate results in increased abundance of Lead] which results in decreased expression of BCL2 protein] (PMID 36925031)
- sinapinic acid inhibits the reaction [lead acetate results in decreased expression of BCL2 mRNA] (PMID 37471654, 38530053)
- [sodium arsenite co-treated with Cadmium Chloride co-treated with lead acetate] results in decreased expression of BCL2 protein (PMID 26396915)
- Tetradecanoylphorbol Acetate inhibits the reaction [[lead acetate results in increased abundance of Lead] which results in decreased expression of BCL2 protein] (PMID 36925031)
- Zinc Oxide promotes the reaction [lead acetate results in decreased expression of BCL2 mRNA] (PMID 34553816)
- BDNF protein inhibits the reaction [lead acetate results in decreased expression of SYP protein] (PMID 20375082)
- BDNF protein inhibits the reaction [lead acetate results in decreased expression of VAMP2 protein] (PMID 20375082)
- BDNF protein results in decreased susceptibility to lead acetate (PMID 20375082)
- [lead acetate results in increased abundance of Lead] which results in decreased cleavage of BDNF protein (PMID 33978298)
- [lead acetate results in increased abundance of Lead] which results in decreased expression of BDNF mRNA (PMID 33978298)
- Resveratrol inhibits the reaction [[lead acetate results in increased abundance of Lead] which results in decreased cleavage of BDNF protein] (PMID 33978298)
- Resveratrol inhibits the reaction [[lead acetate results in increased abundance of Lead] which results in decreased expression of BDNF mRNA] (PMID 33978298)
- [sodium arsenite co-treated with lead acetate co-treated with Cadmium Chloride] results in decreased expression of BDNF protein (PMID 23680456)
- bafilomycin A1 promotes the reaction [[lead acetate results in increased abundance of Lead] which results in increased expression of BECN1 protein] (PMID 33242459)
- [lead acetate results in increased abundance of Lead] which results in increased expression of BECN1 mRNA (PMID 36652739)
- [lead acetate results in increased abundance of Lead] which results in increased expression of BECN1 protein (PMID 33242459, 36652739)
- Ethanol promotes the reaction [lead acetate results in decreased expression of BGLAP protein] (PMID 23376407)
- [lead acetate results in increased abundance of Lead] which results in increased expression of BID mRNA (PMID 36642386)
- RBBP4 protein inhibits the reaction [lead acetate results in decreased expression of BIRC5 mRNA] (PMID 37866543)
- RBBP4 protein inhibits the reaction [lead acetate results in decreased expression of BIRC5 protein] (PMID 37866543)
- [lead acetate results in increased abundance of Lead] which results in decreased expression of BMAL1 mRNA (PMID 36642386)
- [lead acetate results in increased abundance of Lead] which results in increased expression of BRD4 mRNA (PMID 39276841)
- Ascorbic Acid inhibits the reaction [[lead acetate results in increased abundance of Lead] which results in decreased expression of CALB2 protein] (PMID 31708536)
- [lead acetate results in increased abundance of Lead] which results in decreased expression of CALB2 protein (PMID 31708536)
- [Ethanol co-treated with lead acetate] results in increased expression of CALCA protein (PMID 23376407)
- [lead acetate results in increased abundance of Lead] which results in increased expression of and results in decreased phosphorylation of CAMK2A protein (PMID 30905827)
- [lead acetate results in increased abundance of Lead] which results in decreased expression of CAMK2D mRNA (PMID 33080273)
- 5,7,3',4'-tetramethylluteolin inhibits the reaction [lead acetate results in increased expression of CASP3 mRNA] (PMID 32208856)
- 5,7,3',4'-tetramethylluteolin inhibits the reaction [lead acetate results in increased expression of CASP3 protein] (PMID 32208856)
- Biological Factors inhibits the reaction [lead acetate results in increased expression of CASP3 mRNA] (PMID 30703413)
- Biological Factors inhibits the reaction [lead acetate results in increased expression of CASP3 protein] (PMID 30703413)
- [Cadmium Chloride co-treated with lead acetate] results in increased expression of CASP3 protein (PMID 25031709)
- Carbenoxolone promotes the reaction [[lead acetate results in increased abundance of Lead] which results in increased cleavage of CASP3 protein] (PMID 33242459)
- coenzyme Q10 inhibits the reaction [lead acetate results in increased activity of CASP3 protein] (PMID 32116774)
- coenzyme Q10 inhibits the reaction [lead acetate results in increased expression of CASP3 mRNA] (PMID 32116774)
- Genistein inhibits the reaction [lead acetate results in increased cleavage of CASP3 protein] (PMID 26797587)
- lead acetate promotes the reaction [sodium arsenite results in increased expression of CASP3 mRNA] (PMID 23906897)
- [lead acetate results in increased abundance of Lead] which results in increased cleavage of CASP3 protein (PMID 33242459)
- [lead acetate results in increased abundance of Lead] which results in increased expression of CASP3 protein (PMID 33978298)
- monoisoamyl-2,3-dimercaptosuccinate inhibits the reaction [lead acetate promotes the reaction [sodium arsenite results in increased expression of CASP3 mRNA]] (PMID 23906897)
- monoisoamyl-2,3-dimercaptosuccinate inhibits the reaction [lead acetate results in increased expression of CASP3 mRNA] (PMID 23906897)
